MNXR137622: b-ketoacyl synthetase (Iso-C14:0)

Reaction: 4 CO2 (MNXM13) + 8 NADP(+) (MNXM5) + 4 ACP (MNXM740696) + Iso-C14:0 ACP (MNXM8748) + 4 H2O (WATER) = 4 Malonyl-acyl-carrierprotein- (MNXM731940) + 8 NADPH (MNXM738702) + Iso-C6:0 ACP (MNXM8756)
Not balanced or not checked.
Compounds:
- CO2 (MNXM13; chebi:16526), CO2, charge 0, SMILES O=C=O
- NADP(+) (MNXM5; chebi:58349), C21H25N7O17P3, charge -3, SMILES NC(=O)C1=CC=C[N+]([C@@H]2O[C@H](COP(=O)([O-])OP(=O)([O-])OC[C@H]3O[C@@H](N4C=NC5=C4N=CN=C5N)[C@H](OP(=O)([O-])[O-])[C@@H]3O)[C@@H](O)[C@H]2O)=C1
- ACP (MNXM740696; seedM:cpd11493)
- Iso-C14:0 ACP (MNXM8748; seedM:cpd17011)
- H2O (WATER; mnx:WATER), H2O, charge 0, SMILES [H]O[H]
- Malonyl-acyl-carrierprotein- (MNXM731940; seedM:cpd11492)
- NADPH (MNXM738702; chebi:57783), C21H26N7O17P3, charge -4, SMILES NC(=O)C1=CN([C@@H]2O[C@H](COP(=O)([O-])OP(=O)([O-])OC[C@H]3O[C@@H](N4C=NC5=C4N=CN=C5N)[C@H](OP(=O)([O-])[O-])[C@@H]3O)[C@@H](O)[C@H]2O)C=CC1
- Iso-C6:0 ACP (MNXM8756; seedM:cpd17015)
EC numbers: 2.3.1.41 (beta-ketoacyl-[acyl-carrier-protein] synthase I)

The same reaction in each source database:
- ModelSEED rxn13667 (b-ketoacyl synthetase (Iso-C14:0); C140ISN): 8 NADPH + 8 H+ + 4 Malonyl-acyl-carrierprotein- + Iso-C6:0 ACP = 4 H2O + 8 NADP + 4 CO2 + 4 ACP + Iso-C14:0 ACP
